Kinase: CDK1 (cyclin dependent kinase 1)
Species: Sus scrofa
Database: PhosphoSitePlus kinase-substrate dataset
Notation: residue and position, then seven residues on each side, with modifiable residues in lower case

Substrates (1):
- GFAP (glial fibrillary acidic protein): S8 MERRRVtsAARRsYV in Filament_head (in vitro, human kinase)
